# SPEF2
Organism: Homo sapiens
Identifier: Q9C093
Protein name: Sperm flagella and cilia-associated protein 2

Regulation collected from pathway and interaction resources:
1. AR (Androgen receptor) regulates transcription of SPEF2 [HTRIdb; PMID 20610535]
2. FOXP3 (Forkhead box protein P3) regulates transcription of SPEF2 [HTRIdb; PMID 20554955]
3. GATA3 (Trans-acting T-cell-specific transcription factor GATA-3) induces transcription of SPEF2 [DoRothEA-A, HTRI, HTRIdb, PAZAR, DoRothEA confidence A; PMID 19559773]

Intercellular roles and location: ecm, intracellular